RHEA:67788: 2 1'-[1,2-diacyl-sn-glycero-3-phospho],3'-[1-acyl-sn-glycero-3-phospho]-glycerol = 1',3'-bis-[1-acyl-sn-glycero-3-phospho]-glycerol + a cardiolipin

Left side:
- 2 x 1'-[1,2-diacyl-sn-glycero-3-phospho],3'-[1-acyl-sn-glycero-3-phospho]-glycerol [2-monolysocardiolipin(2−)]: CHEBI:64743; formula C12H17O16P2R3, charge -2; SMILES [1*]C(=O)OC[C@H](COP(=O)([O-])OCC(O)COP(=O)([O-])OC[C@H](O)COC([3*])=O)OC([2*])=O
Right side:
- 1',3'-bis-[1-acyl-sn-glycero-3-phospho]-glycerol [2,2'-dilysocardiolipin(2−)]: CHEBI:75137; formula C11H18O15P2R2, charge -2; SMILES *C(=O)OC[C@@H](O)COP(=O)([O-])OCC(O)COP(=O)([O-])OC[C@H](O)COC(*)=O
- a cardiolipin [cardiolipin(2−)]: CHEBI:62237; formula C13H16O17P2R4, charge -2; SMILES [1*]C(=O)OC[C@H](COP(=O)([O-])OCC(O)COP(=O)([O-])OC[C@@H](COC([3*])=O)OC([4*])=O)OC([2*])=O
Reaction SMILES (left to right): [1*]C(=O)OC[C@H](COP(=O)([O-])OCC(O)COP(=O)([O-])OC[C@H](O)COC([3*])=O)OC([2*])=O.[1*]C(=O)OC[C@H](COP(=O)([O-])OCC(O)COP(=O)([O-])OC[C@H](O)COC([3*])=O)OC([2*])=O>>*C(=O)OC[C@@H](O)COP(=O)([O-])OCC(O)COP(=O)([O-])OC[C@H](O)COC(*)=O.[1*]C(=O)OC[C@H](COP(=O)([O-])OCC(O)COP(=O)([O-])OC[C@@H](COC([3*])=O)OC([4*])=O)OC([2*])=O
Status: approved, chemically balanced.
General form of 1 reaction(s):
- 2 1'-[1,2-di-(9Z-octadecenoyl)-sn-glycero-3-phospho]-3'-[1-(9Z-octadecenoyl)-sn-glycero-3-phospho]-glycerol = 1',3'-bis-[1-(9Z-octadecenoyl)-sn-glycero-3-phospho]-glycerol + 1',3'-bis[1,2-di-(9Z-octadecenoyl)-sn-glycero-3-phospho]-glycerol (RHEA:67784)

Enzymes curated in Swiss-Prot (1 proteins, 1 organisms):
- Saccharomyces cerevisiae (strain ATCC 204508 / S288c) (Baker's yeast): TAZ1, Tafazzin (Q06510; physiological direction left-to-right; experimental; PMID:29091407)

Literature: PMID:29091407
